LINC01546 (Homo sapiens): relations recorded in Comparative Toxicogenomics Database

LINC01546 is affected by sodium arsenite [PMID 34032870].